Caption: A schematic diagram illustrating the proposed patomechanism of MF onset/progression induced by the SARS-CoV-2 mRNA vaccine. mRNA carried in the mRNA vaccine enters cells by endocytosis. After release from the endosome, mRNA is translated into proteins by ribosomes that are also secreted extracellularly. Spike (S) proteins bind to Toll-like receptors (TLRs), which are expressed on the cell surface, and subsequently activate the nuclear factor kappa-light-chain-enhancer of activated B cells (NF-κB) pathway and its target genes, resulting in the production of proinflammatory cytokines. Single-stranded RNA (ssRNA) and double-stranded RNA (dsRNA) vaccines, likewise, bind to TLRs in the endosome and activate the NF-κB signaling pathway and target genes. Various cytokine secretions, including IL-6, are initiated via the NF-κB pathway. IL-6 subsequently binds to its surface receptors, which results in activation of the JAK/STAT3 signaling pathway, leading to the transcription of STAT3 target genes that potentially promote cell proliferation, inflammation, cell survival, and angiogenesis
Paper: Rapid Progression of Cutaneous Lymphoma Following mRNA COVID-19 Vaccination: A Case Report and Pathogenetic Insights. Berenika Olszewska, et al. Vaccines (Basel). 2025 Jul;13(7). PMC12299705, F3
Pathway figure: Schematic diagram illustrating the proposed patomechanism of MF onset/progression induced by the SARS-CoV-2 mRNA vaccine
